Reaction: Galactosylceramide + N-acetylneuraminate = a ganglioside GM4 (d18:1(4E)) + H2O
Not balanced or not checked.

The same reaction in each source database:
- KEGG: Galactosylceramide + N-Acetylneuraminate <=> GM4 + H2O

Names: acylneuraminyl hydrolase; exo-alpha-sialidase
EC numbers: 3.2.1.18 (exo-alpha-sialidase)
Source identifiers: KEGG R04018
MetaNetX MNXR148511
